A lipid-related gene of Homo sapiens (LIPID MAPS Proteome Database).

EC Number: 2.5.1.-
Summary: Cytochrome c oxidase (COX), the terminal component of the mitochondrial respiratory chain, catalyzes the electron transfer from reduced cytochrome c to oxygen. This component is a heteromeric complex consisting of 3 catalytic subunits encoded by mitochondrial genes and multiple structural subunits encoded by nuclear genes. The mitochondrially-encoded subunits function in electron transfer, and the nuclear-encoded subunits may function in the regulation and assembly of the complex. This nuclear gene encodes heme A:farnesyltransferase, which is not a structural subunit but required for the expression of functional COX and functions in the maturation of the heme A prosthetic group of COX. This protein is predicted to contain 7-9 transmembrane domains localized in the mitochondrial inner membrane. A gene mutation, which results in the substitution of a lysine for an asparagine (N204K), is identified to be responsible for cytochrome c oxidase deficiency. In addition, this gene is disrupted in patients with CMT1A (Charcot-Marie-Tooth type 1A) duplication and with HNPP (hereditary neuropathy with liability to pressure palsies) deletion. [provided by RefSeq, Jul 2008]
Disease: Leigh syndrome (LS) [MIM
Disease: Mitochondrial complex IV deficiency (MT-C4D) [MIM
Function: Converts protoheme IX and farnesyl diphosphate to heme O.
Similarity: Belongs to the UbiA prenyltransferase family.
Subcellular Location: Mitochondrion membrane; Multi-pass membrane protein.
KEGG pathways: Oxidative phosphorylation; Porphyrin and chlorophyll metabolism
Reactome pathways: Heme biosynthesis
GO function: farnesyltranstransferase activity (TAS); protoheme IX farnesyltransferase activity (IEA)
GO process: aerobic respiration (IEA); cellular respiration (IGI); heme a biosynthetic process (IMP); heme biosynthetic process (TAS); heme O biosynthetic process (IEA); hydrogen ion transmembrane transport (IMP); mitochondrial electron transport, cytochrome c to oxygen (IC); mitochondrial fission (IEA); porphyrin-containing compound metabolic process (TAS); respiratory chain complex IV assembly (IMP); small molecule metabolic process (TAS)
GO component: integral component of membrane (IEA); mitochondrial inner membrane (TAS); mitochondrion (IC)
Domains: Protohaem IX farnesyltransferase; Protohaem IX farnesyltransferase, mitochondria; UbiA prenyltransferase family

The entry described above is COX10, COX10 heme A:farnesyltransferase cytochrome c oxidase assembly factor (Homo sapiens).